Organism: Homo sapiens

Regulation collected from pathway and interaction resources:
FOXP3 (Forkhead box protein P3) regulates transcription of [this gene product] [HTRIdb; PMID 20554955]
HIF1A (Hypoxia-inducible factor 1-alpha) regulates transcription of [this gene product] [HTRIdb; PMID 19828020]

Intercellular roles and location: ecm, intracellular, secreted, secreted enzyme, secreted peptidase

Target: PRSS53
Identifier: Q2L4Q9
Protein name: Serine protease 53